Cefotaxime
KEGG compound C06885

Properties:
Formula: C16H17N5O7S2
Exact mass: 455.0569
Mol weight: 455.47

Comment:
Same as: D07647

Cross-references:
CAS: 63527-52-6
PubChem: 9102
ChEBI: 204928
PDB-CCD: CE3[PDBj]
J-GLOBAL: J18.743G
